Compound: Protoaphin aglucone
KEGG compound C02879
Also called: Protoaphin aglycone

Properties
  Formula: C30H28O11
  Exact mass: 564.1632
  Mol weight: 564.53

Reactions
  Protoaphin aglucone <=> Xanthoaphin + H2O (R03742, EC 4.2.1.73)

Classification
  Lipids > PK  Polyketides > PK13 Aromatic polyketides > PK1303 Benzoisochromanquinones

Cross-references
  PubChem: 5810
  ChEBI: 15795
  NIKKAJI: J2.740.827C
